L-proline biosynthesis in Roseobacter denitrificans (strain ATCC 33942 / OCh 114) (Erythrobacter sp. (strain OCh 114)) (Roseobacter denitrificans)

Class: Amino-acid biosynthesis

Sub-pathway: L-glutamate 5-semialdehyde from L-glutamate
Step 1 of 2: Glutamate 5-kinase, gene proB (RD1_2659), UniProt Q165Y7, EC 2.7.2.11
  L-glutamate + ATP = L-glutamyl 5-phosphate + ADP [RHEA:14877]
  Location: Cytoplasm
  Evidence for the pathway: by sequence model
Step 2 of 2: Gamma-glutamyl phosphate reductase, gene proA (RD1_2658), UniProt Q165Y8, EC 1.2.1.41
  L-glutamate 5-semialdehyde + phosphate + NADP(+) = L-glutamyl 5-phosphate + NADPH + H(+) [RHEA:19541]
  Location: Cytoplasm
  Evidence for the pathway: by sequence model
